# Cefditoren
KEGG drug group DG00584

Class
  Antibacterial
  DG01710  beta-Lactam antibiotic
  DG01714  Cephalosporin skeleton group
  DG01488  Cephem
  DG01776  Third-generation cephalosporin
  DG01804  Oxyimino beta-lactam

Members
  D07639  Cefditoren (INN)
  D01628  Cefditoren pivoxil (JP19/USAN)  <JP>

Comment
  ATC code: J01DD16
